Curated chemical-gene interactions, Comparative Toxicogenomics Database
Organism: Rattus norvegicus

Interactions in context:
- AGT protein modified form results in increased abundance of the compound (PMID 28299329)
- [the compound co-treated with Oxygen deficiency] results in increased activity of AK1 protein (PMID 22892143)
- SN50 peptide inhibits the reaction [CP protein results in increased abundance of the compound] (PMID 17727827)
- [the compound co-treated with Oxygen deficiency] results in increased activity of CS protein (PMID 22892143)
- [Gentamicins results in increased expression of EDNRB protein] which results in increased abundance of the compound (PMID 15200423)
- IFNG protein promotes the reaction [[TNF protein results in increased activity of NOS2 protein] which results in increased chemical synthesis of the compound] (PMID 7532384)
- [IL1B protein co-treated with IFNG protein] results in increased abundance of the compound (PMID 19071154)
- [Lipopolysaccharides co-treated with IFNG] results in increased abundance of the compound (PMID 19457078)
- sulforaphane inhibits the reaction [[IL1B protein co-treated with IFNG protein] results in increased abundance of the compound] (PMID 19071154)
- IL1B protein results in increased abundance of the compound (PMID 9436821)
- Thiopental promotes the reaction [IL1B protein results in increased abundance of the compound] (PMID 9436821)
- [the compound co-treated with Oxygen deficiency] results in increased expression of NFE2L2 mRNA (PMID 22892143)
- [Carmustine co-treated with 6-hydroxy-2,5,7,8-tetramethylchroman-2-carboxylic acid] inhibits the reaction [[TNF protein results in increased activity of NOS2 protein] which results in increased chemical synthesis of the compound] (PMID 7532384)
- [[Galactosamine co-treated with Lipopolysaccharides] results in increased expression of NOS2 mRNA] which results in increased chemical synthesis of the compound (PMID 21401295)
- the compound inhibits the reaction [[TNF protein results in increased activity of NOS2 protein] which results in increased chemical synthesis of 6-hydroxy-2,5,7,8-tetramethylchroman-2-carboxylic acid] (PMID 7532384)
- the compound inhibits the reaction [[TNF protein results in increased activity of NOS2 protein] which results in increased chemical synthesis of Amobarbital] (PMID 7532384)
- the compound inhibits the reaction [[TNF protein results in increased activity of NOS2 protein] which results in increased chemical synthesis of Buthionine Sulfoximine] (PMID 7532384)
- the compound inhibits the reaction [[TNF protein results in increased activity of NOS2 protein] which results in increased chemical synthesis of Carmustine] (PMID 7532384)
- the compound inhibits the reaction [[TNF protein results in increased activity of NOS2 protein] which results in increased chemical synthesis of Deferoxamine] (PMID 7532384)
- the compound inhibits the reaction [[TNF protein results in increased activity of NOS2 protein] which results in increased chemical synthesis of diethyl maleate] (PMID 7532384)
- the compound inhibits the reaction [[TNF protein results in increased activity of NOS2 protein] which results in increased chemical synthesis of Rotenone] (PMID 7532384)
- [Oxidopamine results in increased expression of NOS2 protein] which results in increased secretion of the compound (PMID 21397656)
- [pimagedine inhibits the reaction [testosterone enanthate results in increased expression of NOS2 mRNA]] which results in decreased secretion of the compound (PMID 20463352)
- [testosterone enanthate results in increased expression of NOS2 mRNA] which results in increased abundance of the compound (PMID 20463352)
- [TNF protein results in increased activity of NOS2 protein] which results in increased chemical synthesis of the compound (PMID 7532384)
- [[Uranium results in decreased activity of NOS2 protein] co-treated with [Uranium results in increased activity of NOS3 protein]] results in decreased abundance of the compound (PMID 17566059)
- [the compound co-treated with Oxygen deficiency] results in increased expression of and results in decreased acetylation of PPARGC1A protein (PMID 22892143)
- [the compound co-treated with Oxygen deficiency] results in increased expression of PPARGC1A mRNA (PMID 22892143)
- PRKAA2 mutant form inhibits the reaction [[the compound co-treated with Oxygen deficiency] results in increased expression of PPARGC1A mRNA] (PMID 22892143)
- splitomicin inhibits the reaction [[the compound co-treated with Oxygen deficiency] results in increased expression of PPARGC1A mRNA] (PMID 22892143)
- [the compound co-treated with Oxygen deficiency] results in increased activity of SIRT1 protein (PMID 22892143)
- [the compound co-treated with Oxygen deficiency] results in increased expression of SIRT1 mRNA (PMID 22892143)
- P(1),P(5)-di(adenosine-5'-)pentaphosphate analog inhibits the reaction [[the compound co-treated with Oxygen deficiency] results in increased expression of SIRT1 mRNA] (PMID 22892143)
- [the compound co-treated with Oxygen deficiency] results in increased expression of TFAM mRNA (PMID 22892143)
- TNF protein results in increased abundance of the compound (PMID 16140881)
- Triglycerides inhibits the reaction [TNF protein affects the abundance of the compound] (PMID 16140881)

Effects on cell and tissue processes:
- [Carrageenan results in increased cellular nitrogen compound biosynthetic process] which results in increased abundance of the compound, in Pleura, Macrophages (PMID 9890637)
- Acetylcysteine inhibits the reaction [[Estradiol results in increased cellular nitrogen compound metabolic process] which results in increased abundance of the compound], in Spermatogonia, Spermatocytes, Spermatids, Cells, Cultured (PMID 15545282)
- [Estradiol results in increased cellular nitrogen compound metabolic process] which results in increased abundance of the compound, in Spermatogonia, Spermatocytes, Spermatids, Cells, Cultured (PMID 15545282)
- FASLG protein promotes the reaction [[Estradiol results in increased cellular nitrogen compound metabolic process] which results in increased abundance of the compound], in Spermatogonia, Spermatocytes, Spermatids, Cells, Cultured (PMID 15545282)
- manganese(III)-tetrakis(4-benzoic acid)porphyrin inhibits the reaction [[Estradiol results in increased cellular nitrogen compound metabolic process] which results in increased abundance of the compound], in Spermatogonia, Spermatocytes, Spermatids, Cells, Cultured (PMID 15545282)
- pimagedine inhibits the reaction [[Estradiol results in increased cellular nitrogen compound metabolic process] which results in increased abundance of the compound], in Spermatogonia, Spermatocytes, Spermatids, Cells, Cultured (PMID 15545282)
- [the compound co-treated with Oxygen deficiency] results in increased cytochrome-c oxidase activity, in Aorta, Myocytes, Smooth Muscle, Cells, Cultured (PMID 22892143)
- Apigenin inhibits the reaction [[Methylmercury Compounds results in increased detection of oxidative stress] which results in increased abundance of the compound], in Brain (PMID 35373622)
- Arginine inhibits the reaction [[Indomethacin results in increased detection of oxidative stress] which results in decreased abundance of the compound], in Gastric Mucosa (PMID 37483153)
- [Arsenic Trioxide results in increased detection of oxidative stress] which results in increased abundance of the compound, in Liver (PMID 38070468)
- [Arsenic Trioxide results in increased detection of oxidative stress] which results in increased abundance of the compound, in Lung (PMID 38741475)
- Ascorbic Acid inhibits the reaction [[Sodium Benzoate affects detection of oxidative stress] which results in increased abundance of the compound], in Corpus Striatum (PMID 35187746)
- Ascorbic Acid inhibits the reaction [[Sodium Benzoate affects detection of oxidative stress] which results in increased abundance of the compound], in Hippocampus (PMID 35187746)
- Ascorbic Acid inhibits the reaction [[Sodium Benzoate affects detection of oxidative stress] which results in increased abundance of the compound], in Frontal Lobe (PMID 35187746)
- Betaine inhibits the reaction [[Doxorubicin results in increased detection of oxidative stress] which results in increased abundance of the compound], in Kidney (PMID 37840533)
- Betaine inhibits the reaction [[Doxorubicin results in increased detection of oxidative stress] which results in increased abundance of the compound], in Serum (PMID 38651543)
- [Carbon Tetrachloride results in increased detection of oxidative stress] which results in increased abundance of the compound, in Liver (PMID 39736447)
- dapagliflozin inhibits the reaction [[Arsenic Trioxide results in increased detection of oxidative stress] which results in increased abundance of the compound], in Liver (PMID 38070468)
- dapagliflozin inhibits the reaction [[Doxorubicin results in increased detection of oxidative stress] which results in increased abundance of the compound], in Heart (PMID 38997059)
- [Doxorubicin results in increased detection of oxidative stress] which results in increased abundance of the compound, in Kidney (PMID 37840533)
- [Doxorubicin results in increased detection of oxidative stress] which results in increased abundance of the compound, in Serum (PMID 38651543)
- [Doxorubicin results in increased detection of oxidative stress] which results in increased abundance of the compound, in Heart (PMID 38997059)
- [Indomethacin results in increased detection of oxidative stress] which results in decreased abundance of the compound, in Gastric Mucosa (PMID 37483153)
- [Methionine co-treated with Betaine co-treated with Choline co-treated with Folic Acid] inhibits the reaction [[Carbon Tetrachloride results in increased detection of oxidative stress] which results in increased abundance of the compound], in Liver (PMID 39736447)
- [Methylmercury Compounds results in increased detection of oxidative stress] which results in increased abundance of the compound, in Brain (PMID 35373622)
- Nicorandil inhibits the reaction [[Arsenic Trioxide results in increased detection of oxidative stress] which results in increased abundance of the compound], in Lung (PMID 38741475)
- [propionic acid results in increased detection of oxidative stress] which results in increased abundance of the compound, in Brain (PMID 33906504)
- puag-haad inhibits the reaction [[Doxorubicin results in increased detection of oxidative stress] which results in increased abundance of the compound], in Heart (PMID 38997059)
- purmorphamine inhibits the reaction [[propionic acid results in increased detection of oxidative stress] which results in increased abundance of the compound], in Brain (PMID 33906504)
- [Rotenone results in increased detection of oxidative stress] which results in increased abundance of the compound, in Corpus Striatum (PMID 35187747)
- [Sodium Benzoate affects detection of oxidative stress] which results in increased abundance of the compound, in Corpus Striatum (PMID 35187746)
- [Sodium Benzoate affects detection of oxidative stress] which results in increased abundance of the compound, in Hippocampus (PMID 35187746)
- [Sodium Benzoate affects detection of oxidative stress] which results in increased abundance of the compound, in Frontal Lobe (PMID 35187746)
- [Sodium Benzoate affects detection of oxidative stress] which results in increased abundance of the compound, in Cerebellum (PMID 35187746)
- taxifolin inhibits the reaction [[Rotenone results in increased detection of oxidative stress] which results in increased abundance of the compound], in Corpus Striatum (PMID 35187747)
- [[Vehicle Emissions results in increased abundance of Particulate Matter] which results in increased detection of oxidative stress] which results in increased abundance of the compound, in Prefrontal Cortex, Neuroglia, Cells, Cultured (PMID 33008094)
- Vitamin E inhibits the reaction [[Doxorubicin results in increased detection of oxidative stress] which results in increased abundance of the compound], in Heart (PMID 38997059)
- Buspirone inhibits the reaction [[Methotrexate results in increased inflammatory response] which results in increased abundance of the compound], in Hippocampus (PMID 37341015)
- [Methotrexate results in increased inflammatory response] which results in increased abundance of the compound, in Hippocampus (PMID 37341015)
- dorsomorphin inhibits the reaction [[the compound co-treated with Oxygen deficiency] results in increased mitochondrion organization], in Aorta, Myocytes, Smooth Muscle, Cells, Cultured (PMID 22892143)
- [the compound co-treated with Oxygen deficiency] results in increased mitochondrion organization, in Aorta, Myocytes, Smooth Muscle, Cells, Cultured (PMID 22892143)
- PPARGC1A mutant form inhibits the reaction [[the compound co-treated with Oxygen deficiency] results in increased mitochondrion organization], in Aorta, Myocytes, Smooth Muscle, Cells, Cultured (PMID 22892143)
- splitomicin inhibits the reaction [[the compound co-treated with Oxygen deficiency] results in increased mitochondrion organization], in Aorta, Myocytes, Smooth Muscle, Cells, Cultured (PMID 22892143)
- [the compound co-treated with Oxygen deficiency] results in increased NADH dehydrogenase (ubiquinone) activity, in Aorta, Myocytes, Smooth Muscle, Cells, Cultured (PMID 22892143)
- [Lipopolysaccharides results in increased neuroinflammatory response] which results in increased abundance of the compound, in Brain, Neuroglia, Cells, Cultured (PMID 32913905)
- skullcapflavone II inhibits the reaction [[Lipopolysaccharides results in increased neuroinflammatory response] which results in increased abundance of the compound], in Brain, Neuroglia, Cells, Cultured (PMID 32913905)
- [Monocrotophos affects nitrate metabolic process] which results in increased abundance of the compound, in Muscle, Skeletal, Mitochondria (PMID 19730754)
- [Monocrotophos affects nitrate metabolic process] which results in increased abundance of the compound, in Plasma (PMID 19730754)
- [NG-Nitroarginine Methyl Ester affects nitrate metabolic process] which results in increased abundance of the compound, in Muscle, Skeletal, Mitochondria (PMID 19730754)
- NG-Nitroarginine Methyl Ester inhibits the reaction [[Monocrotophos affects nitrate metabolic process] which results in increased abundance of the compound], in Muscle, Skeletal, Mitochondria (PMID 19730754)
- [Oxidopamine affects nitrate metabolic process] which results in increased abundance of the compound, in Substantia Nigra (PMID 34302886)
- [Oxidopamine affects nitrate metabolic process] which results in increased abundance of the compound, in Corpus Striatum (PMID 34302886)
- Resveratrol inhibits the reaction [[Oxidopamine affects nitrate metabolic process] which results in increased abundance of the compound], in Substantia Nigra (PMID 34302886)
- Resveratrol inhibits the reaction [[Oxidopamine affects nitrate metabolic process] which results in increased abundance of the compound], in Corpus Striatum (PMID 34302886)
- [lead acetate results in increased nitric oxide biosynthetic process] which results in increased abundance of the compound, in Kidney (PMID 30980911)
- sodium bisulfide inhibits the reaction [[lead acetate results in increased nitric oxide biosynthetic process] which results in increased abundance of the compound], in Kidney (PMID 30980911)
- sodium boranocarbonate inhibits the reaction [[lead acetate results in increased nitric oxide biosynthetic process] which results in increased abundance of the compound], in Kidney (PMID 30980911)
- [3-nitropropionic acid affects nitric oxide metabolic process] which results in increased abundance of the compound, in Hippocampus (PMID 39326639)
- [3-nitropropionic acid affects nitric oxide metabolic process] which results in increased abundance of the compound, in Corpus Striatum (PMID 39326639)
- [Asbestos, Crocidolite affects nitric oxide metabolic process] which results in increased abundance of the compound, in Pulmonary Alveoli, Macrophages, Cells, Cultured (PMID 9586808)
- [Asbestos, Serpentine affects nitric oxide metabolic process] which results in increased abundance of the compound, in Pulmonary Alveoli, Macrophages, Cells, Cultured (PMID 9586808)
- [Bleomycin affects nitric oxide metabolic process] which results in increased abundance of the compound, in Pulmonary Alveoli, Macrophages, Cells, Cultured (PMID 9586808)
- [Carrageenan affects nitric oxide metabolic process] which results in increased secretion of the compound, in Tissues, Cells, Cultured (PMID 18429935)
- [Chlorpyrifos affects nitric oxide metabolic process] which results in increased abundance of the compound, in Brain Stem (PMID 38042398)
- Diosgenin inhibits the reaction [[Streptozocin affects nitric oxide metabolic process] which results in decreased abundance of the compound], in Plasma (PMID 35305976)
- Diosgenin inhibits the reaction [[Streptozocin affects nitric oxide metabolic process] which results in increased abundance of the compound], in Aorta (PMID 35305976)
- [Ethanol affects nitric oxide metabolic process] which results in increased abundance of the compound (PMID 35156864)
- myricetin inhibits the reaction [[Ethanol affects nitric oxide metabolic process] which results in increased abundance of the compound] (PMID 35156864)
- omega-N-Methylarginine inhibits the reaction [[Asbestos, Crocidolite affects nitric oxide metabolic process] which results in increased abundance of the compound], in Pulmonary Alveoli, Macrophages, Cells, Cultured (PMID 9586808)
- omega-N-Methylarginine inhibits the reaction [[Bleomycin affects nitric oxide metabolic process] which results in increased abundance of the compound], in Pulmonary Alveoli, Macrophages, Cells, Cultured (PMID 9586808)
- saroglitazar inhibits the reaction [[3-nitropropionic acid affects nitric oxide metabolic process] which results in increased abundance of the compound], in Corpus Striatum (PMID 39326639)
- [Sorafenib affects nitric oxide metabolic process] which results in decreased abundance of the compound, in Mesenteric Arteries (PMID 33503445)
- [Streptozocin affects nitric oxide metabolic process] which results in decreased abundance of the compound, in Plasma (PMID 35305976)
- [Streptozocin affects nitric oxide metabolic process] which results in increased abundance of the compound, in Aorta (PMID 35305976)
- deoxynivalenol inhibits the reaction [[Lipopolysaccharides results in increased nitrite transport] which results in increased secretion of the compound], in Neuroglia, Cells, Cultured (PMID 21748807)
- leucine methyl ester inhibits the reaction [[Lipopolysaccharides results in increased nitrite transport] which results in increased secretion of the compound], in Neuroglia, Cells, Cultured (PMID 21748807)
- [Lipopolysaccharides results in increased nitrite transport] which results in increased secretion of the compound, in Neuroglia, Cells, Cultured (PMID 21748807)
- Butyric Acid inhibits the reaction [[sodium arsenite results in decreased positive regulation of nitric oxide biosynthetic process] which results in decreased abundance of the compound], in Serum (PMID 23921152)
- Dimercaprol inhibits the reaction [[sodium arsenite results in decreased positive regulation of nitric oxide biosynthetic process] which results in decreased abundance of the compound], in Serum (PMID 23921152)
- pimagedine inhibits the reaction [[sodium arsenite results in decreased positive regulation of nitric oxide biosynthetic process] which results in decreased abundance of the compound], in Serum (PMID 23921152)
- [sodium arsenite results in decreased positive regulation of nitric oxide biosynthetic process] which results in decreased abundance of the compound, in Serum (PMID 23921152)
- [Thallium results in increased positive regulation of nitric oxide metabolic process] which results in increased abundance of the compound, in PC12 Cells (PMID 28866748)
- [the compound co-treated with Oxygen deficiency] results in increased protein modification process, in Aorta, Myocytes, Smooth Muscle, Cells, Cultured (PMID 22892143)
- [Cacodylic Acid affects reactive nitrogen species metabolic process] which results in increased abundance of the compound, in Urinary Bladder (PMID 32474354)
- [Cacodylic Acid affects reactive nitrogen species metabolic process] which results in increased abundance of the compound, in Serum (PMID 32474354)
- [[Dietary Fats co-treated with Ethanol] results in increased reactive nitrogen species metabolic process] which results in increased abundance of the compound, in Hippocampus (PMID 30372842)
- [Dietary Fats results in increased reactive nitrogen species metabolic process] which results in increased abundance of the compound, in Hippocampus (PMID 30372842)
- [Ethanol results in increased reactive nitrogen species metabolic process] which results in increased abundance of the compound, in Hippocampus (PMID 30372842)
- Fish Oils inhibits the reaction [[Nitroprusside affects reactive nitrogen species metabolic process] which results in increased abundance of the compound], in Liver (PMID 25964379)
- glyceryl 2-arachidonate promotes the reaction [[lipopolysaccharide, E. coli O26-B6 affects reactive nitrogen species metabolic process] which results in increased abundance of the compound], in Brain, Microglia, Cells, Cultured (PMID 31787870)
- [Isoproterenol results in increased reactive nitrogen species metabolic process] which results in increased abundance of the compound, in Heart (PMID 27527349)
- Linseed Oil inhibits the reaction [[Nitroprusside affects reactive nitrogen species metabolic process] which results in increased abundance of the compound], in Liver (PMID 25964379)
- [lipopolysaccharide, E. coli O26-B6 affects reactive nitrogen species metabolic process] which results in increased abundance of the compound, in Brain, Microglia, Cells, Cultured (PMID 31787870)
- Melatonin inhibits the reaction [[[Dietary Fats co-treated with Ethanol] results in increased reactive nitrogen species metabolic process] which results in increased abundance of the compound], in Hippocampus (PMID 30372842)
- Melatonin inhibits the reaction [[Dietary Fats results in increased reactive nitrogen species metabolic process] which results in increased abundance of the compound], in Hippocampus (PMID 30372842)
- Melatonin inhibits the reaction [[Ethanol results in increased reactive nitrogen species metabolic process] which results in increased abundance of the compound], in Hippocampus (PMID 30372842)
- monoisoamyl-2,3-dimercaptosuccinate inhibits the reaction [[Cacodylic Acid affects reactive nitrogen species metabolic process] which results in increased abundance of the compound], in Urinary Bladder (PMID 32474354)
- monoisoamyl-2,3-dimercaptosuccinate inhibits the reaction [[sodium arsenite affects reactive nitrogen species metabolic process] which results in increased abundance of the compound], in Urinary Bladder (PMID 32474354)
- the compound affects reactive nitrogen species metabolic process, in Stomach (PMID 34543659)
- the compound affects reactive nitrogen species metabolic process, in Plasma (PMID 34543659)
- the compound affects reactive nitrogen species metabolic process, in Heart (PMID 34543659)
- the compound affects reactive nitrogen species metabolic process, in Liver (PMID 34543659)
- [the compound affects reactive nitrogen species metabolic process] which results in increased abundance of Nitrates, in Stomach (PMID 34543659)
- [the compound affects reactive nitrogen species metabolic process] which results in increased abundance of Nitrates, in Plasma (PMID 34543659)
- [the compound affects reactive nitrogen species metabolic process] which results in increased abundance of Nitrates, in Heart (PMID 34543659)
- [the compound affects reactive nitrogen species metabolic process] which results in increased abundance of Nitrates, in Liver (PMID 34543659)
- [the compound affects reactive nitrogen species metabolic process] which results in increased abundance of the compound, in Stomach (PMID 34543659)
- [the compound affects reactive nitrogen species metabolic process] which results in increased abundance of the compound, in Plasma (PMID 34543659)
- [the compound affects reactive nitrogen species metabolic process] which results in increased abundance of the compound, in Heart (PMID 34543659)
- [the compound affects reactive nitrogen species metabolic process] which results in increased abundance of the compound, in Liver (PMID 34543659)
- [the compound affects reactive nitrogen species metabolic process] which results in increased abundance of S-Nitrosothiols, in Stomach (PMID 34543659)
- [the compound affects reactive nitrogen species metabolic process] which results in increased abundance of S-Nitrosothiols, in Plasma (PMID 34543659)
- [the compound affects reactive nitrogen species metabolic process] which results in increased abundance of S-Nitrosothiols, in Heart (PMID 34543659)
- [the compound affects reactive nitrogen species metabolic process] which results in increased abundance of S-Nitrosothiols, in Liver (PMID 34543659)
- [Nitroprusside affects reactive nitrogen species metabolic process] which results in increased abundance of the compound, in Liver (PMID 25964379)
- [palmidrol co-treated with glyceryl 2-arachidonate] promotes the reaction [[lipopolysaccharide, E. coli O26-B6 affects reactive nitrogen species metabolic process] which results in increased abundance of the compound], in Brain, Microglia, Cells, Cultured (PMID 31787870)
- palmidrol inhibits the reaction [[lipopolysaccharide, E. coli O26-B6 affects reactive nitrogen species metabolic process] which results in increased abundance of the compound], in Brain, Microglia, Cells, Cultured (PMID 31787870)
- Quercetin inhibits the reaction [[Isoproterenol results in increased reactive nitrogen species metabolic process] which results in increased abundance of the compound], in Heart (PMID 27527349)
- [sodium arsenite affects reactive nitrogen species metabolic process] which results in increased abundance of the compound, in Urinary Bladder (PMID 32474354)
- [sodium arsenite affects reactive nitrogen species metabolic process] which results in increased abundance of the compound, in Serum (PMID 32474354)
- tempol inhibits the reaction [[the compound affects reactive nitrogen species metabolic process] which results in increased abundance of Nitrates], in Liver (PMID 34543659)
- tempol inhibits the reaction [[the compound affects reactive nitrogen species metabolic process] which results in increased abundance of the compound], in Liver (PMID 34543659)
- tempol inhibits the reaction [[the compound affects reactive nitrogen species metabolic process] which results in increased abundance of S-Nitrosothiols], in Liver (PMID 34543659)
- tempol promotes the reaction [[the compound affects reactive nitrogen species metabolic process] which results in increased abundance of Nitrates], in Stomach (PMID 34543659)
- tempol promotes the reaction [[the compound affects reactive nitrogen species metabolic process] which results in increased abundance of Nitrates], in Plasma (PMID 34543659)
- tempol promotes the reaction [[the compound affects reactive nitrogen species metabolic process] which results in increased abundance of the compound], in Stomach (PMID 34543659)
- tempol promotes the reaction [[the compound affects reactive nitrogen species metabolic process] which results in increased abundance of the compound], in Plasma (PMID 34543659)
- tempol promotes the reaction [[the compound affects reactive nitrogen species metabolic process] which results in increased abundance of the compound], in Heart (PMID 34543659)
- tempol promotes the reaction [[the compound affects reactive nitrogen species metabolic process] which results in increased abundance of S-Nitrosothiols], in Stomach (PMID 34543659)
- tempol promotes the reaction [[the compound affects reactive nitrogen species metabolic process] which results in increased abundance of S-Nitrosothiols], in Plasma (PMID 34543659)
- [the compound co-treated with Oxygen deficiency] results in increased succinate dehydrogenase (ubiquinone) activity, in Aorta, Myocytes, Smooth Muscle, Cells, Cultured (PMID 22892143)
- [the compound co-treated with Oxygen deficiency] results in increased ubiquinol-cytochrome-c reductase activity, in Aorta, Myocytes, Smooth Muscle, Cells, Cultured (PMID 22892143)

Compound: Nitrites (MeSH D009573)
